# DAPK1

Organism: Mus musculus
Source: iPTMnet
Note: the organism is that of the substrates

Substrates (phosphorylation sites) (2):
- Grin2b (glutamate receptor, ionotropic, NMDA2B (epsilon 2)): S1303 (UniProt); PMID 20141836
- Myl9 (myosin, light polypeptide 9, regulatory): S20 (UniProt); PMID 17015463
